Candidate Homo sapiens genes, from OCR of the figure and alias matching: TRADD, TNF, TRAF2, NFKB1, IL10

Caption: TNF-α activation of NF-κB pathway. Upon binding with the receptor, TNF-α permits activation of IKK complexes, which then phosphorylate IκB. Phosphorylated IκB is then targeted for degradation, allowing NF-κB to translocate to the nucleus to regulate tumorigenic activity and immune defense. IL-10 inhibits this response transcriptionally.
Paper: Cytokines as Biomarkers and Their Respective Clinical Cutoff Levels. Rebecca N. Monastero, et al. Int J Inflam. 2017;2017:4309485. PMC5401738, F2
Pathway figure: TNFA activation of NFKB pathway
